Automatic matches of the figure's words to Homo sapiens gene names (unchecked): MTOR, IL6, AXL, PTEN, GLI1, TF, SMO, MDM2, TSC2, MYC, BCL2, BAD, ZEB1, ZEB2, NANOG, SOX2, SOX9, HEY

Caption: Different signaling pathways involved in OS tumor progression, metastasis, and chemoresistance
Paper: Deciphering the Signaling Mechanisms of Osteosarcoma Tumorigenesis. Bikesh K. Nirala, et al. Int J Mol Sci. 2023 Jul;24(14). PMC10379831, F1
Pathway figure: Deciphering the Signaling Mechanisms of Osteosarcoma Tumorigenesis
